CueR regulon
Psychromonas sp. CNPT3, RegPrecise 3

Biological process: Copper resistance
Effector: Copper ion, (Cu+)
Regulator family: MerR
Regulator locus tag: PCNPT3_05569
Regulog: CueR - Psychromonadaceae/Aeromonadales
Regulator type: Transcription factor
Regulation mode: activator (repressor)
Size: 6 genes in 2 operons
Method: comparative genomics reconstruction; positions are relative to the first gene's start codon

Regulated operons:
- PCNPT3_11152-cuzC-cusB-cusA. Site: ACCTTACCGTTAGGGGAGCTT at -56 (score 4.6). Genes: PCNPT3_11152: hypothetical protein; cuzC (PCNPT3_11147): Heavy metal RND efflux outer membrane protein; cusB (PCNPT3_11142): Heavy metal RND efflux periplasmic protein; cusA (PCNPT3_11137): Heavy metal RND efflux inner membrane protein.
- copA-cueR. Site: ACCTTAACCTATGGGTAAGGG at -59 (score 4.5). Genes: copA (PCNPT3_05574): Copper-translocating P-type ATPase (EC 3.6.3.4); cueR (PCNPT3_05569): Copper-responsive transcriptional regulator, MerR family.
